Organism: Bos taurus
Type: enzyme
General function: Involved in inward rectifier potassium channel activity
Specific function: Probably participates in establishing action potential waveform and excitability of neuronal and muscle tissues. Inward rectifier potassium channels are characterized by a greater tendency to allow potassium to flow into the cell rather than out of it. Their voltage dependence is regulated by the concentration of extracellular potassium; as external potassium is raised, the voltage range of the channel opening shifts to more positive voltages. The inward rectification is mainly due to the blockage of outward current by internal magnesium. Can be blocked by extracellular barium and cesium

Pathways:
Muscle/Heart Contraction (SMP0119378)

Associated metabolites:
Potassium

Protein: ATP-sensitive inward rectifier potassium channel 12 (gene KCNJ12, UniProt Q4TZY1, BMDBP02649)